CHAT (choline O-acetyltransferase)
Homo sapiens, PhosphoSitePlus regulatory sites

Protein type: ACETYLTRANSFERASE; Acetyltransferase; EC 2.3.1.6; Lipid Metabolism - glycerophospholipid
UniProt: P28329-3

Modified sites with a known effect (6):
- T255 phosphorylation: TVLVKDStNRDSLDM | domain Carn_acyltransf | function: enzymatic activity, induced | PMID 15381704
- S346 phosphorylation: LLKHVTQsSRKLIRA | domain Carn_acyltransf | function: enzymatic activity, induced | PMID 15381704
- S347 phosphorylation: LKHVTQSsRKLIRAD | domain Carn_acyltransf | function: enzymatic activity, induced | PMID 15381704
- S440 phosphorylation: VPTYESAsIRRFQEG | domain Carn_acyltransf | function: activity, induced; enzymatic activity, induced | PMID 12486117; 15381704
- T456 phosphorylation: VDNIRSAtPEALAFV | domain Carn_acyltransf | function: molecular association, regulation | protein binding: VCP (induced) | PMID 12486117
- S476 phosphorylation: HKAAVPAsEKLLLLK | domain Carn_acyltransf | function: enzymatic activity, induced | PMID 15381704
